Organism: Pseudomonas aeruginosa (strain ATCC 15692 / DSM 22644 / CIP 104116 / JCM 14847 / LMG 12228 / 1C / PRS 101 / PAO1)

Sub-pathway: chorismate from D-erythrose 4-phosphate and phosphoenolpyruvate
Step 2 of 7: 3-dehydroquinate synthase, gene aroB (PA5038), UniProt P34002, EC 4.2.3.4
  7-phospho-2-dehydro-3-deoxy-D-arabino-heptonate = 3-dehydroquinate + phosphate [RHEA:21968]
  Cofactors: NAD(+), Co(2+), Zn(2+)
  Location: Cytoplasm
  Function: Catalyzes the conversion of 3-deoxy-D-arabino-heptulosonate 7-phosphate (DAHP) to dehydroquinate (DHQ).
  Evidence for the pathway: by sequence model
Step 3 of 7: 3-dehydroquinate dehydratase 1, gene aroQ1 (PA4846), UniProt O30557, EC 4.2.1.10
  3-dehydroquinate = 3-dehydroshikimate + H2O [RHEA:21096]
Step 3 of 7: 3-dehydroquinate dehydratase 2, gene aroQ2 (PA0245), UniProt Q9I6P3, EC 4.2.1.10
  3-dehydroquinate = 3-dehydroshikimate + H2O [RHEA:21096]
  Function: Catalyzes a trans-dehydration via an enolate intermediate.
Step 4 of 7: Shikimate dehydrogenase (NADP(+)), gene aroE (PA0025), UniProt P43904, EC 1.1.1.25
  shikimate + NADP(+) = 3-dehydroshikimate + NADPH + H(+) [RHEA:17737]
  Function: Involved in the biosynthesis of the chorismate, which leads to the biosynthesis of aromatic amino acids. Catalyzes the reversible NADPH linked reduction of 3-dehydroshikimate (DHSA) to yield shikimate (SA).
  Evidence for the pathway: by sequence model
Step 5 of 7: Shikimate kinase, gene aroK (PA5039), UniProt P34003, EC 2.7.1.71
  shikimate + ATP = 3-phosphoshikimate + ADP + H(+) [RHEA:13121]
  Cofactors: Mg(2+)
  Location: Cytoplasm
  Evidence for the pathway: by sequence model
Step 7 of 7: Chorismate synthase, gene aroC (PA1681), UniProt Q9I344, EC 4.2.3.5
  5-O-(1-carboxyvinyl)-3-phosphoshikimate = chorismate + phosphate [RHEA:21020]
  Cofactors: FMNH2
  Function: Catalyzes the anti-1,4-elimination of the C-3 phosphate and the C-6 proR hydrogen from 5-enolpyruvylshikimate-3-phosphate (EPSP) to yield chorismate, which is the branch point compound that serves as the starting substrate for the three terminal pathways of aromatic amino acid biosynthesis. This reaction introduces a second double bond into the aromatic ring system.
  Evidence for the pathway: by sequence model

Pathway: chorismate biosynthesis (metabolic intermediate biosynthesis) in Pseudomonas aeruginosa (strain ATCC 15692 / DSM 22644 / CIP 104116 / JCM 14847 / LMG 12228 / 1C / PRS 101 / PAO1).
